# Emtricitabine and tenofovir alafenamide
KEGG drug D10835
Also called: Descovy (TN)

## Properties
Component: Emtricitabine, (Tenofovir alafenamide fumarate | Tenofovir alafenamide)

## Efficacy
Antiviral

## Diseases
HIV infection

## Targets
HIV-1 reverse transcriptase

## Pathways of the targets
Viral genome structure (ko03230)
Viral replication (ko03240)
Viral life cycle - HIV-1 (ko03250)

## Metabolism
Enzyme: CTSA, CYP3A
Transporter: ABCB1

## Interactions
Drug interaction

## Class
Antiviral
DG01890  Nucleoside reverse transcriptase inhibitor (NRTI)
DG03107  Anti-HIV agent
Metabolizing enzyme substrate
DG01633  CYP3A/CYP3A4 substrate
Transporter substrate
DG01665  ABCB1 substrate
DG03001  CTSA substrate

## Classification
Anatomical Therapeutic Chemical (ATC) classification > J ANTIINFECTIVES FOR SYSTEMIC USE > J05 ANTIVIRALS FOR SYSTEMIC USE > J05A DIRECT ACTING ANTIVIRALS > J05AR Antivirals for treatment of HIV infections, combinations > J05AR17 Emtricitabine and tenofovir alafenamide
USP drug classification > Antivirals > Anti-HIV Combinations > Emtricitabine/ Tenofovir Alafenamide Fumarate
Therapeutic category of drugs in Japan > 6  Agents against pathologic organisms and parasites > 62  Chemotherapeutics > 625  Antivirals > 6250  Antivirals
Drug groups > Antiviral > DG01890  Nucleoside reverse transcriptase inhibitor (NRTI)
Drug groups > Antiviral > DG03107  Anti-HIV agent
Drug groups > Metabolizing enzyme substrate > DG01633  CYP3A/CYP3A4 substrate
Drug groups > Transporter substrate > DG01665  ABCB1 substrate
Drug groups > Transporter substrate > DG03001  CTSA substrate
Drug classes > Antiviral > DG03107  Anti-HIV agent
Antimicrobials > Antivirals > Genome replication inhibitor > HIV reverse transcriptase inhibitor
New drug approvals in Europe [br08329.html] > European public assessment reports (EPAR) authorised medicine
Drug metabolizing enzymes and transporters [br08309.html] > Drug metabolizing enzymes
Drug metabolizing enzymes and transporters [br08309.html] > Drug transporters

## Comment
Tenofovir alafenamide is a substrate of cathepsin A, CYP3A and P-gp.
Therapeutic category: 6250
ATC code: J05AR17
Product: D10835<JP/US>

## Cross-references
PubChem: 319902635
» Japanese version   » Back
